Type: small molecule
Organism: Homo sapiens

Targets:
[this small molecule] increases the expression of FBN1 (indirect). PMID 16467281

Regulator: all-cis-5,8,11,14,17-icosapentaenoic acid
Identifier: CHEBI:28364